Pathway figure: Production of TAL and (pro-)vitamin A from hemicellulose fractions by engineered S. cerevisiae
Paper: Complete and efficient conversion of plant cell wall hemicellulose into high-value bioproducts by engineered yeast. Liang Sun, et al. Nat Commun. 2021;12:4975. PMC8371099, F1
Text mining of the figure suggests these Homo sapiens genes: DECR1, BCO1, XDH, SORD, XK, ATP8A2, PLA2G15, ACSS2, ACCS, HAPLN1, SLC6A8, MSX2, TALDO1, LRSAM1

Caption: Xylose is assimilated through the oxidoreductive pathway consisting of XR (xylose reductase), XDH (xylitol dehydrogenase), and XK (xylulose kinase). Acetate enters yeast cells through either Jen1p or Ady2p transporter and is converted into acetyl-CoA by ACS (acetyl-CoA synthase). TAL is synthesized through the condensation of acetyl-CoA and malonyl-CoA by 2PS (2-pyrone synthase). Heterologous expression of CrtE (GGPP synthase), CrtYB (bifunctional phytoene synthase, lycopene cyclase), and CrtI (phytoene desaturase) in S. cerevisiae allows the production of β-carotene which is then cleaved into vitamin A by BCMO (β-carotene monooxygenase). Color code for arrows: gray, glucose metabolism; green, xylose metabolism; orange, acetate metabolism; black, other endogenous pathways; black in bold, reaction with strong flux; blue, heterologous TAL or vitamin A biosynthetic pathway.
